Ascorbate and aldarate metabolism (pae00053)

Organism: Pseudomonas aeruginosa PAO1
Source: PAMDB

Proteins
Galactitol-specific phosphotransferase enzyme IIA component (gatA, PA4483); Galactitol-specific phosphotransferase enzyme IIB component (gatB, PA4484); PTS system N-acetylglucosamine-specific EIICBA component (nagE, PA3761); PTS system fructose-specific EIIBC component (fruA, PA3560)

Metabolites
ADP; Adenosine triphosphate; Carbon dioxide; Guanosine diphosphate mannose; Hydrogen ion; Inositol; L-Arabinose; Myoinositol; NAD; NADH; NADP; NADPH; Oxoglutaric acid; Pyruvic acid; Tartronate semialdehyde; UDP-Glucose; UDP-Glucuronic acid; Uridine diphosphate glucuronic acid; Water; Xylulose 5-phosphate; alpha-Ketoglutarate